MNXR155201: Choline phosphotransferase(C18:1,C18:1)

Reaction: Diacylglycerol(plasmodium,C18:1,C18:1) + CDP-choline = Phosphatidyl choline(plasmodium,C18:1,C18:1) + CMP
Not balanced or not checked.

The same reaction in each source database:
- BiGG CEPTC_18_1_18_3 (Choline phosphotransferase(C18:1,C18:1)): CMP C9H12N3O8P + H+ + Phosphatidyl choline(plasmodium,C18:1,C18:1) = CDPcholine C14H25N4O11P2 + Diacylglycerol(plasmodium,C18:1,C18:1)
